Tmem160 (MGI:MGI:1916344)
GO-CAM causal activity model. Organism: Mus musculus.

Annotated activities:
- Tmem160 has no recorded molecular function [no data found: GO_REF:0000015]
- Tmem160 has no recorded biological process [no data found: GO_REF:0000015]
Other statements:
- Tmem160 (located in mitochondrion) [high throughput direct assay: PMID 18614015]